Organism: Homo sapiens

Steps (the source gives no order; links and order are inferred where one step's product is used by another):

(1) Transport
SUMO1 [nucleus] => SUMO1 [cytoplasm]
Leads to: step 12, step 2, step 9

(2) Complex assembly
SUMO1 [cytoplasm] + NPC + RanGAP1 [cytoplasm] => NPC/RanGAP1/SUMO1
Where:
  NPC = complex of NUP210, RanBP2, NUP153, NUP214, NUP62
  NPC/RanGAP1/SUMO1 = complex of NUP210, RanBP2, SUMO1, RanGAP1, NUP153, NUP214, NUP62
Evidence (PubMed): 9456312, 8978815, 9019411
Leads to: step 3

(3) Complex assembly
Ubc9 (UBE2I) + NPC/RanGAP1/SUMO1 + RanBP2 [cytoplasm] => NPC/RanGAP1/SUMO1/RanBP2/Ubc9
Where:
  NPC/RanGAP1/SUMO1/RanBP2/Ubc9 = complex of NUP210, RanBP2, RanBP2, SUMO1, RanGAP1, NUP153, Ubc9 (UBE2I), NUP214, NUP62
Evidence (PubMed): 9427648, 9108047, 9019411
Leads to: step 12, step 4, step 9, step 14

(4) Complex assembly
MDM2 + SUMO1 => MDM2/SUMO1
Compartment: nucleus
Catalyst: NPC/RanGAP1/SUMO1/RanBP2/Ubc9
Where:
  MDM2/SUMO1 = complex of MDM2, SUMO1
Evidence (PubMed): 10892746
Leads to: step 5

(5) Complex assembly
SUMO1 + MDM2/SUMO1 => MDM2/SUMO1/SUMO1
Compartment: nucleus
Catalyst: PIAS1 | PIASxBeta (PIAS2)
Where:
  MDM2/SUMO1/SUMO1 = complex of MDM2 {active}, 2 SUMO1
Evidence (PubMed): 12393906

(6) Complex assembly
Exportin 1 (XPO1) + Ran/GTP => Ran/GTP/Exportin 1
Compartment: nucleus
Where:
  Ran/GTP = complex of Ran, GTP
  Ran/GTP/Exportin 1 = complex of Exportin 1 (XPO1), Ran, GTP
Evidence (PubMed): 9323132
Leads to: step 7, step 10, step 13

(7) Complex assembly
HDAC1 + Ran/GTP/Exportin 1 => Ran/GTP/Exportin 1/HDAC1
Compartment: nucleus
Where:
  Ran/GTP/Exportin 1/HDAC1 = complex of HDAC1, Exportin 1 (XPO1), Ran, GTP
Leads to: step 8

(8) Transport
Ran/GTP/Exportin 1/HDAC1 [nucleus] => Ran/GTP/Exportin 1/HDAC1 [cytoplasm]
Catalyst: NPC
Leads to: step 9

(9) Complex assembly
SUMO1 + Ran/GTP/Exportin 1/HDAC1 => Ran/GTP/Exportin 1 + SUMO1/HDAC1
Compartment: cytoplasm
Catalyst: NPC/RanGAP1/SUMO1/RanBP2/Ubc9
Inhibitors (-): Gam1
Where:
  SUMO1/HDAC1 = complex of HDAC1, SUMO1
Evidence (PubMed): 12393750, 11960997
Leads to: step 14

(10) Complex assembly
Ran/GTP/Exportin 1 + HDAC4 => Ran/GTP/Exportin 1/HDAC4
Compartment: nucleus
Where:
  Ran/GTP/Exportin 1/HDAC4 = complex of HDAC4, Exportin 1 (XPO1), Ran, GTP
Leads to: step 11

(11) Transport
Ran/GTP/Exportin 1/HDAC4 [nucleus] => Ran/GTP/Exportin 1/HDAC4 [cytoplasm]
Catalyst: NPC
Leads to: step 12

(12) Complex assembly
SUMO1 + Ran/GTP/Exportin 1/HDAC4 => Ran/GTP/Exportin 1 + SUMO1/HDAC4 {form 1}
Compartment: cytoplasm
Catalyst: NPC/RanGAP1/SUMO1/RanBP2/Ubc9
Where:
  SUMO1/HDAC4 {form 1} = complex of SUMO1, HDAC4
Evidence (PubMed): 12032081
Leads to: step 14

(13) Transport
Ran/GTP/Exportin 1 [nucleus] => Ran/GTP/Exportin 1 [cytoplasm]
Leads to: step 14

(14) Complex assembly
Ran/GTP/Exportin 1 => Exportin 1 (XPO1) + Ran/GTP
Compartment: cytoplasm
Catalyst: NPC/RanGAP1/SUMO1/RanBP2/Ubc9
Evidence (PubMed): 10454574

Participating genes (15): HDAC1, HDAC4, MDM2, NUP153, NUP210, NUP214, NUP62, PIAS1, PIAS2, RAN, RANBP2, RANGAP1, SUMO1, UBE2I, XPO1

Pathway: Sumoylation by RanBP2 regulates transcriptional repression
NCI-Nature Pathway Interaction Database ranbp2pathway